Compound: Pentagalloylglucose
KEGG compound C04576
Also called: 1,2,3,4,6-Pentakis-O-galloyl-beta-D-glucose; Pentagalloyl-beta-D-glucose

[Properties]
  Formula: C41H32O26
  Exact mass: 940.1182
  Mol weight: 940.67

[Reactions]
  1-O-Galloyl-beta-D-glucose + 1,2,3,6-Tetrakis-O-galloyl-beta-D-glucose <=> D-Glucose + Pentagalloylglucose (R04498, EC 2.3.1.143)

[Pathways]
  Biosynthesis of various plant secondary metabolites (map00999)
  Biosynthesis of phenylpropanoids (map01061)

[Classification]
  Phytochemical compounds > Others > Tannins and galloyl derivatives > Ellagitannins
  Secondary metabolites in pathway maps [br08011.html] > Biosynthetic pathways and modules of secondary metabolites

[Cross-references]
  CAS: 14937-32-7
  PubChem: 7177
  ChEBI: 18082
  KNApSAcK: C00002933 C00037615
  J-GLOBAL: J277.746K
